Pathway: IMP biosynthesis via de novo pathway
Organism: Cupriavidus taiwanensis (strain DSM 17343 / BCRC 17206 / CCUG 44338 / CIP 107171 / LMG 19424 / R1) (Ralstonia taiwanensis (strain LMG 19424))

Class: Purine metabolism

Sub-pathway: 5-amino-1-(5-phospho-D-ribosyl)imidazole-4-carboxamide from 5-amino-1-(5-phospho-D-ribosyl)imidazole-4-carboxylate
Step 1 of 2: Phosphoribosylaminoimidazole-succinocarboxamide synthase, gene purC (RALTA_A0525), UniProt B2AHE3, EC 6.3.2.6
  5-amino-1-(5-phospho-D-ribosyl)imidazole-4-carboxylate + L-aspartate + ATP = (2S)-2-[5-amino-1-(5-phospho-beta-D-ribosyl)imidazole-4-carboxamido]succinate + ADP + phosphate + 2 H(+) [RHEA:22628]
  Evidence for the pathway: by sequence model

Sub-pathway: 5-formamido-1-(5-phospho-D-ribosyl)imidazole-4-carboxamide from 5-amino-1-(5-phospho-D-ribosyl)imidazole-4-carboxamide (10-formyl THF route)
Step 1 of 1: Bifunctional purine biosynthesis protein PurH, gene purH (RALTA_A0457), UniProt B2AH76, EC 2.1.2.3, 3.5.4.10
  (6R)-10-formyltetrahydrofolate + 5-amino-1-(5-phospho-beta-D-ribosyl)imidazole-4-carboxamide = 5-formamido-1-(5-phospho-D-ribosyl)imidazole-4-carboxamide + (6S)-5,6,7,8-tetrahydrofolate [RHEA:22192]
  IMP + H2O = 5-formamido-1-(5-phospho-D-ribosyl)imidazole-4-carboxamide [RHEA:18445]
  Evidence for the pathway: by sequence model

Sub-pathway: IMP from 5-formamido-1-(5-phospho-D-ribosyl)imidazole-4-carboxamide
Step 1 of 1: Bifunctional purine biosynthesis protein PurH, gene purH (RALTA_A0457), UniProt B2AH76, EC 2.1.2.3, 3.5.4.10
  (6R)-10-formyltetrahydrofolate + 5-amino-1-(5-phospho-beta-D-ribosyl)imidazole-4-carboxamide = 5-formamido-1-(5-phospho-D-ribosyl)imidazole-4-carboxamide + (6S)-5,6,7,8-tetrahydrofolate [RHEA:22192]
  IMP + H2O = 5-formamido-1-(5-phospho-D-ribosyl)imidazole-4-carboxamide [RHEA:18445]
  Evidence for the pathway: by sequence model

Sub-pathway: N(2)-formyl-N(1)-(5-phospho-D-ribosyl)glycinamide from N(1)-(5-phospho-D-ribosyl)glycinamide (formate route)
Step 1 of 1: Formate-dependent phosphoribosylglycinamide formyltransferase, gene purT (RALTA_A1591), UniProt B3R259, EC 6.3.1.21
  N(1)-(5-phospho-beta-D-ribosyl)glycinamide + formate + ATP => N(2)-formyl-N(1)-(5-phospho-beta-D-ribosyl)glycinamide + ADP + phosphate + H(+) [RHEA:24829]
  Evidence for the pathway: by sequence model

Sub-pathway: 5-amino-1-(5-phospho-D-ribosyl)imidazole from N(2)-formyl-N(1)-(5-phospho-D-ribosyl)glycinamide
Step 2 of 2: Phosphoribosylformylglycinamidine cyclo-ligase, gene purM (RALTA_A2552), UniProt B3R6D1, EC 6.3.3.1
  2-formamido-N(1)-(5-O-phospho-beta-D-ribosyl)acetamidine + ATP = 5-amino-1-(5-phospho-beta-D-ribosyl)imidazole + ADP + phosphate + H(+) [RHEA:23032]
  Location: Cytoplasm
  Evidence for the pathway: by sequence model
